RHEA:85847: 4-hydroxybenzoate + UDP-alpha-D-glucose = 1-O-(4-hydroxybenzoyl)-beta-D-glucose + UDP

Participants:
- 4-hydroxybenzoate: CHEBI:17879; formula C7H5O3, charge -1; SMILES O=C([O-])c1ccc(O)cc1
- UDP-alpha-D-glucose [UDP-α-D-glucose(2−)]: CHEBI:58885; formula C15H22N2O17P2, charge -2; SMILES O=c1ccn([C@@H]2O[C@H](COP(=O)([O-])OP(=O)([O-])O[C@H]3O[C@H](CO)[C@@H](O)[C@H](O)[C@H]3O)[C@@H](O)[C@H]2O)c(=O)[nH]1
- 1-O-(4-hydroxybenzoyl)-beta-D-glucose [1-O-(4-hydroxybenzoyl)-β-D-glucopyranose]: CHEBI:145301; formula C13H16O8, charge 0; SMILES O=C(O[C@@H]1O[C@H](CO)[C@@H](O)[C@H](O)[C@H]1O)c1ccc(O)cc1
- UDP [UDP(3−)]: CHEBI:58223; formula C9H11N2O12P2, charge -3; SMILES O=c1ccn([C@@H]2O[C@H](COP(=O)([O-])OP(=O)([O-])[O-])[C@@H](O)[C@H]2O)c(=O)[nH]1
Reaction SMILES (left to right): O=C([O-])C1=CC=C(O)C=C1.O=C1C=CN([C@@H]2O[C@H](COP(=O)([O-])OP(=O)([O-])O[C@H]3O[C@H](CO)[C@@H](O)[C@H](O)[C@H]3O)[C@@H](O)[C@H]2O)C(=O)N1>>O=C(O[C@@H]1O[C@H](CO)[C@@H](O)[C@H](O)[C@H]1O)C1=CC=C(O)C=C1.O=C1C=CN([C@@H]2O[C@H](COP(=O)([O-])OP(=O)([O-])[O-])[C@@H](O)[C@H]2O)C(=O)N1
Status: approved, chemically balanced.

Literature: PMID:11641410
